Pathway: phylloquinone biosynthesis
Organism: Synechococcus sp. (strain JA-3-3Ab) (Cyanobacteria bacterium Yellowstone A-Prime)

Class: Cofactor biosynthesis

Member: 2-succinyl-5-enolpyruvyl-6-hydroxy-3-cyclohexene-1-carboxylate synthase, gene menD (CYA_0082), UniProt Q2JY06, EC 2.2.1.9
  isochorismate + 2-oxoglutarate + H(+) = 5-enolpyruvoyl-6-hydroxy-2-succinyl-cyclohex-3-ene-1-carboxylate + CO2 [RHEA:25593]
  Cofactors: Mg(2+), Mn(2+), thiamine diphosphate
  Evidence for the pathway: by sequence model
